Urea
Mammalia, Comparative Toxicogenomics Database, MeSH D014508

Interactions in context:
- 4-Chloromercuribenzenesulfonate inhibits the reaction [SLC14A1 protein results in increased transport of Urea] (PMID 9019665)
- Phloretin inhibits the reaction [SLC14A1 protein results in increased transport of Urea] (PMID 9019665)
- SLC14A1 protein results in increased transport of Urea (PMID 9019665)
- Phloretin inhibits the reaction [SLC14A2 protein results in increased transport of Urea] (PMID 9019665)
- SLC14A2 protein results in increased transport of Urea (PMID 9019665)
